Organism: Homo sapiens
EC: 5.6.1.1
Specific function: Regulates microtubule dynamics in Sertoli cells, a process that is essential for spermiogenesis and male fertility. Severs microtubules in an ATP-dependent manner, promoting rapid reorganization of cellular microtubule arrays (By similarity).

## Associated metabolites
Adenosine triphosphate; Water; ADP; Phosphate

## Gene Ontology
Cellular component: microtubule; cytoplasm
Molecular function: ATP binding; microtubule-severing ATPase activity

Protein: Katanin p60 ATPase-containing subunit A-like 1 (gene KATNAL1, UniProt Q9BW62, HMDBP11801, locus 13q12.3); also called Katanin p60 subunit A-like 1, p60 katanin-like 1